Application and recent advances in conventional biomarkers for the prognosis of papillary thyroid carcinoma
Application and recent advances in conventional biomarkers for the prognosis of papillary thyroid carcinoma. Muzi Li, et al. Front Oncol. 2025;15(NA). PMC12133868, F3

The activated BRAF V600E/MAPK pathway facilitates assembly of transcriptional GABP complexes, subsequently enhancing their recruitment to and transcriptional activation of mutated TERT promoter regions

Text mining of the figure suggests these Homo sapiens genes: BRAF, MYC, TERT, FOS
